icosalide A, icosalide B biosynthetic gene cluster from Burkholderia gladioli (MIBiG BGC0001833)

Organism: Burkholderia gladioli (NCBI taxon 28095)
Biosynthetic class: NRPS, Type I (release by macrolactonization)
Locus: MH790860.1. Evidence linking the locus to the compound: Knock-out studies
Annotation: completeness complete, quality questionable.

Compounds
icosalide A: C36H64N4O10, 712.4622 Da; SMILES CCCCCCCC1CC(=O)NC(CO)C(=O)NC(CC(C)C)C(=O)OC(CCCCC)CC(=O)NC(CC(C)C)C(=O)NC(CO)C(=O)O1; bioactivity: antibacterial, antifungal, swarming motility, biofilm
icosalide B: C34H60N4O10, 684.4309 Da; SMILES CCCCC[C@H](CC(N[C@@H](C(N[C@@H](C(O[C@H](CCCCC)CC1=O)=O)CC(C)C)=O)CO)=O)OC([C@H](CO)NC([C@@H](CC(C)C)N1)=O)=O; bioactivity: antibacterial, antifungal, swarming motility, biofilm; structure evidence: NMR

Genes, in cluster order
icoS (AYA44686.1; 5016 aa, + strand): icosalide NRPS. predicted role: biosynthetic; domain order Condensation_Starter - AMP-binding - PCP - Condensation_Dual - AMP-binding - PCP - Condensation_LCL - Condensation_Starter - AMP-binding - PCP - Condensation_LCL - AMP-binding - PCP - Thioesterase

Assembly line
Module 1 on icoS (NRPS type1): condensation (Starter) - adenylation selecting leucine [Structure-based inference]
Module 2 on icoS (NRPS type1): condensation (Dual) - adenylation selecting serine [Structure-based inference]
Module 4 on icoS (NRPS type1): condensation (Starter) - adenylation selecting serine [Structure-based inference]
Module 5 on icoS (NRPS type1): condensation (LCL) - adenylation selecting leucine [Structure-based inference]

References: doi:10.1021/acschembio.8b00600